Reaction: Indoximod + O2 = N-Formyl-methyl-D-kynurenine
Not balanced or not checked.
Compounds:
- Indoximod (MNXM1106198; chebi:230682), C12H14N2O2, charge 0, SMILES CN1C=C(C[C@@H](N)C(=O)O)C2=C1C=CC=C2
- O2 (MNXM735438; chebi:15379), O2, charge 0, SMILES O=O
- N-Formyl-methyl-D-kynurenine (MNXM1137498; sabiorkM:32251)

The same reaction in each source database:
- SABIO-RK: O2 + 1-Methyl-D-tryptophan = N-Formyl-methyl-D-kynurenine

Names: indoleamine 2,3-dioxygenase
EC numbers: 1.13.11.52 (indoleamine 2,3-dioxygenase)
Source identifiers: SABIO-RK 15840
MetaNetX MNXR195218
